Organism: Escherichia coli
Category: Protein

## Summary
The arsenical resistance operon consists of arsR, arsB and arsC. This operon is regulated by ArsR DNA-binding transcriptional repressor binding to the -41.5 bp site. With the transcriptional repressor bind to ArsR DNA-binding site of ars operon, there is no facilitation of transcription of gene arsR, arsB and arsC.

Pathway: Operon: Arsenical Resistance Inactivation (SMP0002227, PW002295)